Caption: A schematic model of the role of the NF-κB and MEK1/2 pathways in the induction of inflammatory genes by farnesol. Farnesol treatment reduces the level of IκBα and induces translocation of NF-κB transcription factors to the nucleus. Activation of the MEK1/2-ERK1/2 pathway by farnesol results in the activation of MSK1 and subsequently the phosphorylation of p65 at Ser276 and increased p65 activity. Together this leads to increased CXCL3, IL-1α, and COX-2 expression by NF-κB. Inhibition of MEK1/2 by U0126 or by siRNAs results in reduced MSK1 and p65 phosphorylation, whereas inhibition of MSK1 by H89 or siRNAs represses the phosphorylation of p65 and the induction of these inflammatory genes. (→, induction; ⊢, inhibition).
Paper: NF-κB-dependent Transcriptional Activation in Lung Carcinoma Cells  by Farnesol Involves p65/RelA(Ser276) Phosphorylation via the  MEK-MSK1 Signaling Pathway. Joung Hyuck Joo, et al. J Biol Chem. 2008 Jun 13;283(24):16391-16399. PMC2423266, F8
Pathway figure: A schematic model of the role of the NFKB and MEK1/2 pathways in  the induction of inflammatory genes by farnesol
